Relations of Homo sapiens TRPC7-AS1 in Comparative Toxicogenomics Database, through Pathway Commons

TRPC7-AS1 is affected by S-(1,2-dichlorovinyl)-L-cysteine [PMID 35811015]; aristolochic acid A [PMID 33212167]; lipopolysaccharide [PMID 35811015]; propofol [PMID 35238236].